# ESF2/ABP1 family protein
KEGG ortholog K14785
Symbol: ESF2, ABT1

[Genes in model organisms]
- Homo sapiens (human): ABT1
- Mus musculus (house mouse): Abt1
- Drosophila melanogaster (fruit fly): CG10993, CG32706, CG32708, CG40813, CG41562, CG6999
- Caenorhabditis elegans (nematode): F57B10.8
- Saccharomyces cerevisiae (budding yeast): ESF2
- Arabidopsis thaliana (thale cress): AT3G56510
- Rattus norvegicus (rat): Abt1
- Schizosaccharomyces pombe (fission yeast): esf2
- Oryza sativa japonica (Japanese rice): 4344189
